Rheumatoid arthritis (SBML model, repository biomodels-net/path2models)

Organism: Homo sapiens
Annotated as: KEGG hsa05323

Model of “Rheumatoid arthritis” in “Homo sapiens (human)”
Rheumatoid arthritis (RA) is a chronic autoimmune joint disease where persistent inflammation affects bone remodeling leading to progressive bone destruction. In RA, abnormal activation of the immune system elevates pro-inflammatory cytokines and chemokines levels, which can promote synovial angiogenesis and leukocyte infiltration. The synovium forms a hyperplastic pannus with infiltrated macrophage-like and fibroblast-like synoviocytes and invades joints by secreting proteinases and inducing osteoclast differentiation.
Original Entry
KGML comment: “Creation date: Apr 7, 2011 11:35:49 +0900 (GMT+09:00)”
KGML version was: 0.71

Compartments: Rheumatoid arthritis (size 1)

Species
- TNFSF11: symbol qual_TNFSF11; KEGG hsa:8600; GeneID 8600; OMIM:602642; Ensembl ENSG00000120659; UniProt O14788 TNFSF11; UniProt Q5T9Y4; UniProt Q54A98; hgnc HGNC:11926. Original Kegg Entry Description for “TNFSF11, CD254, ODF, OPGL, OPTB2, RANKL, TRANCE, hRANKL2, sOdf”: tumor necrosis factor (ligand) superfamily, member 11
- TNFRSF11A: symbol qual_TNFRSF11A; KEGG hsa:8792; GeneID 8792; OMIM:603499; Ensembl ENSG00000141655; UniProt Q9Y6Q6 TNFRSF11A; hgnc HGNC:11908. Original Kegg Entry Description for “TNFRSF11A, CD265, FEO, LOH18CR1, ODFR, OFE, OPTB7, OSTS, PDB2, RANK, TRANCER”: tumor necrosis factor receptor superfamily, member 11a, NFKB activator
- Osteoclast differentiation: symbol qual_Osteoclast_differentiation; KEGG hsa04380; GO:0030316. Original Kegg Entry Osteoclast differentiation - Homo sapiens (human)
- IL17A: symbol qual_IL17A; KEGG hsa:3605; GeneID 3605; OMIM:603149; Ensembl ENSG00000112115; UniProt Q16552 IL17A; hgnc HGNC:5981. Original Kegg Entry Description for “IL17A, CTLA8, IL-17, IL-17A, IL17”: interleukin 17A
- IL1: symbol qual_IL1; KEGG hsa:3552; KEGG hsa:3553; GeneID 3552; GeneID 3553; OMIM:147760; OMIM:147720; Ensembl ENSG00000115008; Ensembl ENSG00000125538. Original Kegg Entry Description for “IL1A, IL-1A, IL1, IL1-ALPHA, IL1F1”: interleukin 1, alpha Description for “IL1B, IL-1, IL1-BETA, IL1F2”: interleukin 1, beta
- TNF: symbol qual_TNF; KEGG hsa:7124; GeneID 7124; OMIM:191160; Ensembl ENSG00000232810; UniProt P01375 TNF; UniProt C1K3N5; UniProt Q5STB3; hgnc HGNC:11892. Original Kegg Entry Description for “TNF, DIF, TNF-alpha, TNFA, TNFSF2”: tumor necrosis factor
- IL6: symbol qual_IL6; KEGG hsa:3569; GeneID 3569; OMIM:147620; Ensembl ENSG00000136244; UniProt P05231 IL6; UniProt B4DVM1; UniProt Q75MH2; hgnc HGNC:6018. Original Kegg Entry Description for “IL6, BSF2, HGF, HSF, IFNB2, IL-6”: interleukin 6 (interferon, beta 2)
- IL23A: symbol qual_IL23A; KEGG hsa:51561; GeneID 51561; OMIM:605580; Ensembl ENSG00000110944; UniProt Q9NPF7 IL23A; hgnc HGNC:15488. Original Kegg Entry Description for “IL23A, IL-23, IL-23A, IL23P19, MGC79388, P19, SGRF”: interleukin 23, alpha subunit p19
- Vitamin D3: symbol qual_Vitamin_D3; KEGG C05443; CHEBI:28940. Original Kegg Entry Cholecalciferol All given names: Vitamin D3 Cholecalciferol Formula: C27H44O
- PTH: symbol qual_PTH; KEGG C16051. Original Kegg Entry PTH All given names: Parathyroid hormone Parathormone PTH
- PGE2: symbol qual_PGE2; KEGG C00584; CHEBI:15551. Original Kegg Entry PGE2 All given names: Prostaglandin E2 (5Z,13E)-(15S)-11alpha,15-Dihydroxy-9-oxoprosta-5,13-dienoate (5Z,13E)-(15S)-11alpha,15-Dihydroxy-9-oxoprost-13-enoate Dinoprostone PGE2 Formula: C20H32O5
- TGFB: symbol qual_TGFB; KEGG hsa:7040; KEGG hsa:7042; KEGG hsa:7043; GeneID 7040; GeneID 7042; GeneID 7043; OMIM:190180; OMIM:190220. Original Kegg Entry Description for “TGFB1, CED, DPD1, LAP, TGFB, TGFbeta”: transforming growth factor, beta 1 Description for “TGFB2, MGC116892, TGF-beta2”: transforming growth factor, beta 2 Description for “TGFB3, ARVD, FLJ16571, TGF-beta3”: transforming growth factor, beta 3
- LTB: symbol qual_LTB; KEGG hsa:4050; GeneID 4050; OMIM:600978; Ensembl ENSG00000227507; UniProt Q06643 LTB; UniProt Q5STB2; UniProt Q52LU8 LTB; hgnc HGNC:6711. Original Kegg Entry Description for “LTB, TNFC, TNFSF3, p33”: lymphotoxin beta (TNF superfamily, member 3)
- IL11: symbol qual_IL11; KEGG hsa:3589; GeneID 3589; OMIM:147681; Ensembl ENSG00000095752; UniProt P20809 IL11; UniProt A8K3F7; hgnc HGNC:5966. Original Kegg Entry Description for “IL11, AGIF, IL-11”: interleukin 11
- CSF1: symbol qual_CSF1; KEGG hsa:1435; GeneID 1435; OMIM:120420; Ensembl ENSG00000184371; UniProt P09603 CSF1; hgnc HGNC:2432; EC 2.7.10.1. Original Kegg Entry Description for “CSF1, CSF-1, MCSF, MGC31930”: colony stimulating factor 1 (macrophage) (EC:2.7.10.1)
- IFNG: symbol qual_IFNG; KEGG hsa:3458; GeneID 3458; OMIM:147570; Ensembl ENSG00000111537; UniProt P01579 IFNG; hgnc HGNC:5438. Original Kegg Entry Description for “IFNG, IFG, IFI”: interferon, gamma
- CSF2: symbol qual_CSF2; KEGG hsa:1437; GeneID 1437; OMIM:138960; Ensembl ENSG00000164400; UniProt P04141 CSF2; hgnc HGNC:2434. Original Kegg Entry Description for “CSF2, GMCSF, MGC131935, MGC138897”: colony stimulating factor 2 (granulocyte-macrophage)
- IL1B: symbol qual_IL1B; KEGG hsa:3553; GeneID 3553; OMIM:147720; Ensembl ENSG00000125538; UniProt P01584 IL1B; hgnc HGNC:5992. Original Kegg Entry Description for “IL1B, IL-1, IL1-BETA, IL1F2”: interleukin 1, beta
- MMP: symbol qual_MMP; KEGG hsa:4312; KEGG hsa:4314; GeneID 4312; GeneID 4314; OMIM:120353; OMIM:185250; Ensembl ENSG00000196611; Ensembl ENSG00000149968. Original Kegg Entry Description for “MMP1, CLG, CLGN”: matrix metallopeptidase 1 (interstitial collagenase) (EC:3.4.24.7) Description for “MMP3, CHDS6, MGC126102, MGC126103, MGC126104, MMP-3, SL-1, STMY, STMY1, STR1”: matrix metallopeptidase 3 (stromelysin 1, progelatinase)
- CTSL1: symbol qual_CTSL1; KEGG hsa:1514; GeneID 1514; OMIM:116880; Ensembl ENSG00000135047; UniProt P07711 CTSL; hgnc HGNC:2537; EC 3.4.22.15. Original Kegg Entry Description for “CTSL1, CATL, CTSL, FLJ31037, MEP”: cathepsin L1
- IL15: symbol qual_IL15; KEGG hsa:3600; GeneID 3600; OMIM:600554; Ensembl ENSG00000164136; UniProt P40933 IL15; UniProt Q6FGX7 IL15; hgnc HGNC:5977. Original Kegg Entry Description for “IL15, IL-15, MGC9721”: interleukin 15
- T cell receptor signaling pathway: symbol qual_T_cell_receptor_signaling_pathway; KEGG hsa04660; GO:0050852. Original Kegg Entry T cell receptor signaling pathway - Homo sapiens (human)
- HLA-D: symbol qual_HLAD; KEGG hsa:100133583; KEGG hsa:3108; KEGG hsa:3109; KEGG hsa:3111; KEGG hsa:3112; KEGG hsa:3113; KEGG hsa:3115; KEGG hsa:3117. Original Kegg Entry Description for “HLA-DMA, D6S222E, DMA, HLADM, RING6”: major histocompatibility complex, class II, DM alpha Description for “HLA-DMB, D6S221E, RING7”: major histocompatibility complex, class II, DM beta Description for “HLA-DOA, HLA-DNA, HLA-DZA, HLADZ”: major histocompatibility complex, class II, DO alpha Description for “HLA-DOB, DOB, FLJ57033”: major histocompatibility complex, class II, DO beta Description for “HLA-DPA1, DP(W3), DP(W4), HLA-DP1A, HLADP, HLASB, PLT1”: major histocompatibility complex, class II, DP alpha 1 Description for “HLA-DPB1, DPB1, FLJ57621, FLJ610
- TCIRG1: symbol qual_TCIRG1; KEGG hsa:10312; KEGG hsa:127124; KEGG hsa:155066; KEGG hsa:23545; KEGG hsa:245972; KEGG hsa:245973; KEGG hsa:50617; KEGG hsa:51382. Original Kegg Entry Description for “TCIRG1, ATP6N1C, ATP6V0A3, Atp6i, OC-116kDa, OC116, OPTB1, Stv1, TIRC7, Vph1, a3”: T-cell, immune regulator 1, ATPase, H+ transporting, lysosomal V0 subunit A3 (EC:3.6.3.6) Description for “ATP6V1G3, ATP6G3, MGC119810, MGC119813, Vma10”: ATPase, H+ transporting, lysosomal 13kDa, V1 subunit G3 (EC:3.6.3.14) Description for “ATP6V0E2, ATP6V0E2L, C7orf32”: ATPase, H+ transporting V0 subunit e2 Description for “ATP6V0A2, A2, ARCL, ATP6A2, ATP6N1D, J6B7, RTF, STV1, TJ6, TJ6M, TJ6S, VPH1, WSS”: ATPase, H+ transporting, lysosomal V0 subunit a2 (EC:3.6.3.6) Descrip
- H+: symbol qual_H; KEGG C00080; CHEBI:15378. Original Kegg Entry Hydron All given names: H+ Hydron Formula: H
- CTSK: symbol qual_CTSK; KEGG hsa:1513; GeneID 1513; OMIM:601105; Ensembl ENSG00000143387; UniProt P43235 CTSK; UniProt Q6FHS6 CTSK; hgnc HGNC:2536; EC 3.4.22.38. Original Kegg Entry Description for “CTSK, CTS02, CTSO, CTSO1, CTSO2, MGC23107, PKND, PYCD”: cathepsin K (EC:3.4.22.38)
- ACP5: symbol qual_ACP5; KEGG hsa:54; GeneID 54; OMIM:171640; Ensembl ENSG00000102575; UniProt P13686 ACP5; hgnc HGNC:124; EC 3.1.3.2. Original Kegg Entry Description for “ACP5, MGC117378, SPENCDI, TRAP”: acid phosphatase 5, tartrate resistant (EC:3.1.3.2)
- TNFSF13: symbol qual_TNFSF13; KEGG hsa:8741; GeneID 8741; OMIM:604472; Ensembl ENSG00000161955; UniProt O75888 TNFSF13; UniProt Q2QBA2; UniProt B4DVT2 TNFSF13; UniProt A8MYD5 TNFSF13. Original Kegg Entry Description for “TNFSF13, APRIL, CD256, FLJ57090, TALL-2, TALL2, TRDL-1, ZTNF2”: tumor necrosis factor (ligand) superfamily, member 13
- TNFSF13B: symbol qual_TNFSF13B; KEGG hsa:10673; GeneID 10673; OMIM:603969; Ensembl ENSG00000102524; UniProt Q9Y275 TNFSF13B; hgnc HGNC:11929. Original Kegg Entry Description for “TNFSF13B, BAFF, BLYS, CD257, DTL, TALL-1, TALL1, THANK, TNFSF20, ZTNF4”: tumor necrosis factor (ligand) superfamily, member 13b
- ITG: symbol qual_ITG; KEGG hsa:3683; KEGG hsa:3689; GeneID 3683; GeneID 3689; OMIM:153370; OMIM:600065; Ensembl ENSG00000005844; Ensembl ENSG00000160255. Original Kegg Entry Description for “ITGAL, CD11A, LFA-1, LFA1A”: integrin, alpha L (antigen CD11A (p180), lymphocyte function-associated antigen 1; alpha polypeptide) Description for “ITGB2, CD18, LAD, LCAMB, LFA-1, MAC-1, MF17, MFI7”: integrin, beta 2 (complement component 3 receptor 3 and 4 subunit)
- ICAM1: symbol qual_ICAM1; KEGG hsa:3383; GeneID 3383; OMIM:147840; Ensembl ENSG00000090339; UniProt P05362 ICAM1; hgnc HGNC:5344. Original Kegg Entry Description for “ICAM1, BB2, CD54, P3.58”: intercellular adhesion molecule 1
- CD8: symbol qual_CD8; KEGG hsa:941; KEGG hsa:942; GeneID 941; GeneID 942; OMIM:112203; OMIM:601020; Ensembl ENSG00000121594; Ensembl ENSG00000114013. Original Kegg Entry Description for “CD80, B7, B7-1, B7.1, BB1, CD28LG, CD28LG1, LAB7”: CD80 molecule Description for “CD86, B7-2, B7.2, B70, CD28LG2, LAB72, MGC34413”: CD86 molecule
- CD28: symbol qual_CD28; KEGG hsa:940; GeneID 940; OMIM:186760; Ensembl ENSG00000178562; UniProt P10747 CD28; UniProt B4E0L1; hgnc HGNC:1653. Original Kegg Entry Description for “CD28, MGC138290, Tp44”: CD28 molecule
- Leukocyte transendothelial migration: symbol qual_Leukocyte_transendothelial_migration; KEGG hsa04670; GO:0050900. Original Kegg Entry Leukocyte transendothelial migration - Homo sapiens (human)
- FLT1: symbol qual_FLT1; KEGG hsa:2321; GeneID 2321; OMIM:165070; Ensembl ENSG00000102755; UniProt P17948 FLT1; hgnc HGNC:3763; EC 2.7.10.1. Original Kegg Entry Description for “FLT1, FLT, VEGFR1”: fms-related tyrosine kinase 1 (vascular endothelial growth factor/vascular permeability factor receptor)
- VEGF signaling pathway: symbol qual_VEGF_signaling_pathway; KEGG hsa04370; GO:0048010. Original Kegg Entry VEGF signaling pathway - Homo sapiens (human)
- IL18: symbol qual_IL18; KEGG hsa:3606; GeneID 3606; OMIM:600953; Ensembl ENSG00000150782; UniProt Q14116 IL18; UniProt Q6WWJ7 IL18; hgnc HGNC:5986. Original Kegg Entry Description for “IL18, IGIF, IL-18, IL-1g, IL1F4, MGC12320”: interleukin 18 (interferon-gamma-inducing factor)
- VEGFB: symbol qual_VEGFB; KEGG hsa:5228; KEGG hsa:7422; KEGG hsa:7423; GeneID 5228; GeneID 7422; GeneID 7423; OMIM:601121; OMIM:192240. Original Kegg Entry Description for “PGF, D12S1900, PGFL, PLGF, PlGF-2, SHGC-10760”: placental growth factor Description for “VEGFA, MGC70609, MVCD1, VEGF, VPF”: vascular endothelial growth factor A Description for “VEGFB, VEGFL, VRF”: vascular endothelial growth factor B
- CXCL12: symbol qual_CXCL12; KEGG hsa:6387; GeneID 6387; OMIM:600835; Ensembl ENSG00000107562; UniProt P48061 CXCL12; hgnc HGNC:10672. Original Kegg Entry Description for “CXCL12, IRH, PBSF, SCYB12, SDF1, SDF1A, SDF1B, TLSF, TPAR1”: chemokine (C-X-C motif) ligand 12
- IL8: symbol qual_IL8; KEGG hsa:3576; GeneID 3576; OMIM:146930; Ensembl ENSG00000169429; UniProt P10145 CXCL8; hgnc HGNC:6025. Original Kegg Entry Description for “IL8, CXCL8, GCP-1, GCP1, LECT, LUCT, LYNAP, MDNCF, MONAP, NAF, NAP-1, NAP1”: interleukin 8
- CCL3: symbol qual_CCL3; KEGG hsa:414062; KEGG hsa:6348; KEGG hsa:6349; GeneID 414062; GeneID 6348; GeneID 6349; OMIM:609468; OMIM:182283. Original Kegg Entry Description for “CCL3L3, 464.2, D17S1718, LD78, LD78BETA, MGC12815, SCYA3L, SCYA3L1”: chemokine (C-C motif) ligand 3-like 3 Description for “CCL3, G0S19-1, LD78ALPHA, MIP-1-alpha, MIP1A, SCYA3”: chemokine (C-C motif) ligand 3 Description for “CCL3L1, 464.2, D17S1718, G0S19-2, LD78, LD78BETA, MGC104178, MGC12815, MGC182017, MIP1AP, SCYA3L, SCYA3L1”: chemokine (C-C motif) ligand 3-like 1
- CXCL1: symbol qual_CXCL1; KEGG hsa:2919; GeneID 2919; OMIM:155730; Ensembl ENSG00000163739; UniProt P09341 CXCL1; hgnc HGNC:4602. Original Kegg Entry Description for “CXCL1, FSP, GRO1, GROa, MGSA, MGSA-a, NAP-3, SCYB1”: chemokine (C-X-C motif) ligand 1 (melanoma growth stimulating activity, alpha)
- CXCL: symbol qual_CXCL; KEGG hsa:6372; KEGG hsa:6374; GeneID 6372; GeneID 6374; OMIM:138965; OMIM:600324; Ensembl ENSG00000124875; Ensembl ENSG00000163735. Original Kegg Entry Description for “CXCL6, CKA-3, GCP-2, GCP2, SCYB6”: chemokine (C-X-C motif) ligand 6 (granulocyte chemotactic protein 2) Description for “CXCL5, ENA-78, SCYB5”: chemokine (C-X-C motif) ligand 5
- CCL20: symbol qual_CCL20; KEGG hsa:6364; GeneID 6364; OMIM:601960; Ensembl ENSG00000115009; UniProt P78556 CCL20; hgnc HGNC:10619. Original Kegg Entry Description for “CCL20, CKb4, LARC, MIP-3a, MIP3A, SCYA20, ST38”: chemokine (C-C motif) ligand 20
- TLR: symbol qual_TLR; KEGG hsa:7097; KEGG hsa:7099; GeneID 7097; GeneID 7099; OMIM:603028; OMIM:603030; Ensembl ENSG00000136869; UniProt O60603 TLR2. Original Kegg Entry Description for “TLR2, CD282, TIL4”: toll-like receptor 2 Description for “TLR4, ARMD10, CD284, TOLL, hToll”: toll-like receptor 4
- FOS: symbol qual_FOS; KEGG hsa:2353; KEGG hsa:3725; GeneID 2353; GeneID 3725; OMIM:164810; OMIM:165160; Ensembl ENSG00000170345; Ensembl ENSG00000177606. Original Kegg Entry Description for “FOS, AP-1, C-FOS, p55”: FBJ murine osteosarcoma viral oncogene homolog Description for “JUN, AP-1, AP1, c-Jun”: jun proto-oncogene
- CCL5: symbol qual_CCL5; KEGG hsa:6352; GeneID 6352; OMIM:187011; Ensembl ENSG00000161570; UniProt P13501 CCL5; UniProt D0EI67; hgnc HGNC:10632. Original Kegg Entry Description for “CCL5, D17S136E, MGC17164, RANTES, SCYA5, SISd, TCP228”: chemokine (C-C motif) ligand 5
- TEK: symbol qual_TEK; KEGG hsa:7010; GeneID 7010; OMIM:600221; Ensembl ENSG00000120156; UniProt Q02763 TEK; UniProt Q59HG2; UniProt Q8IV34 TEK; hgnc HGNC:11724. Original Kegg Entry Description for “TEK, CD202B, TIE-2, TIE2, VMCM, VMCM1”: TEK tyrosine kinase, endothelial (EC:2.7.10.1)
- ANGPT1: symbol qual_ANGPT1; KEGG hsa:284; GeneID 284; OMIM:601667; Ensembl ENSG00000154188; UniProt Q15389 ANGPT1; UniProt Q5HYA0 ANGPT1; hgnc HGNC:484. Original Kegg Entry Description for “ANGPT1, AGP1, AGPT, ANG1”: angiopoietin 1
- Toll-like receptor signaling pathway: symbol qual_Tolllike_receptor_signaling_pathway; KEGG hsa04620. Original Kegg Entry Toll-like receptor signaling pathway - Homo sapiens (human)
- CCL2: symbol qual_CCL2; KEGG hsa:6347; GeneID 6347; OMIM:158105; Ensembl ENSG00000108691; UniProt P13500 CCL2; hgnc HGNC:10618. Original Kegg Entry Description for “CCL2, GDCF-2, HC11, HSMCR30, MCAF, MCP-1, MCP1, MGC9434, SCYA2, SMC-CF”: chemokine (C-C motif) ligand 2
- CTLA4: symbol qual_CTLA4; KEGG hsa:1493; GeneID 1493; OMIM:123890; Ensembl ENSG00000163599; UniProt P16410 CTLA4; hgnc HGNC:2505. Original Kegg Entry Description for “CTLA4, CD, CD152, CELIAC3, CTLA-4, GRD4, GSE, ICOS, IDDM12”: cytotoxic T-lymphocyte-associated protein 4

Logical rules
- CD28: 
   inputs: CD8 (activates)
- CTLA4: 
   inputs: CD8 (activates)
- TNFRSF11A: 
   inputs: TNFSF11 (activates)
- FLT1: 
   inputs: VEGFB (activates)
- TEK: 
   inputs: ANGPT1 (regulates)
- FOS: 
   inputs: TLR (activates)
- ICAM1: 
   inputs: ITG (regulates)